Reactions and enzymes of one metabolic pathway
- carboxylesterase (EC 3.1.1.1) [Homo sapiens CES1, CES2, CES3, CES5A, OVCA2; Mus musculus Ces1c, Ces1d, Ces1e, Ces1f, Ces1, Ces3a, Ces3b, Ces5a, Ovca2; Escherichia coli K-12 frsA; Arabidopsis thaliana CXE11, CXE12, CXE13, CXE16, CXE17, CXE18, CXE1, CXE20, CXE2, CXE3, CXE4, CXE5; Bacillus subtilis subsp. subtilis str. 168 est, nap, ybfK]; acylglycerol lipase (EC 3.1.1.23) [Homo sapiens ABHD12, ABHD2, ABHD6, ABHD16A, LIPE, MGLL; Mus musculus Abhd12, Abhd2, Abhd6, Abhd16a, Lipe, Mgll; Saccharomyces cerevisiae S288C MGL2, YJU3]; lysophospholipase (EC 3.1.1.5) [Homo sapiens LIPC, ASPG, PLA2G4A, PLA2G4B, PLA2G4C, PLA2G15, PLB1, PNPLA6, PNPLA7, PNPLA8, PLA2G6; Mus musculus Lipc, Aspg, Pla2g4a, Pla2g4b, Pla2g4c, Pla2g15, Plb1, Pnpla6, Pnpla7, Pnpla8, Pla2g6; Saccharomyces cerevisiae S288C NTE1, PLB1, PLB2, PLB3; Escherichia coli K-12 pldB, tesA];  (EC 3.1.2); acetyl-CoA hydrolase (EC 3.1.2.1) [Homo sapiens ACOT12, ACOT8, ACAA2; Mus musculus Acot12, Acot8, Acaa2; Saccharomyces cerevisiae S288C ACH1, EAT1]; palmitoyl-CoA hydrolase (EC 3.1.2.2) [Homo sapiens ACOT11, ACOT13, ACOT1, ACOT2, ACOT4, ACOT8, ACOT9, BAAT, ACOT7, MBLAC2, PLA2G6, PPT1; Mus musculus Acot11, Acot13, Acot1, Acot2, Acot3, Acot5, Acot8, Acot9, Baat, Acot7, Mblac2, Pla2g6; Saccharomyces cerevisiae S288C TES1; Escherichia coli K-12 tesA; Arabidopsis thaliana ACH2]; acyl-CoA hydrolase (EC 3.1.2.20) [Saccharomyces cerevisiae S288C ATF1; Escherichia coli K-12 tesB, yigI; Arabidopsis thaliana CNTE1, ACH2]; palmitoyl[protein] hydrolase (EC 3.1.2.22) [Homo sapiens ABHD17A, ABHD17B, ABHD17C, ABHD10, CLN5, CPT1C, DESI1, DESI2, LYPLA1, LYPLA2, LYPLAL1, PPT1; Mus musculus Abhd17a, Abhd17b, Abhd17c, Abhd10, Cln5, Cpt1c, Desi1, Desi2, Lypla1, Lypla2, Lyplal1, Ppt1; Saccharomyces cerevisiae S288C YLR118C]; phenylacetyl-CoA hydrolase (EC 3.1.2.25); acetyl-CoA C-acyltransferase (EC 2.3.1.16) [Homo sapiens HADHB, SCP2, ACAA1, ACAA2; Mus musculus Hadhb, Scp2, Acaa1a, Acaa1b, Acaa2; Saccharomyces cerevisiae S288C POT1; Escherichia coli K-12 fadA, fadI; Arabidopsis thaliana KAT1, PED1, KAT5; Bacillus subtilis subsp. subtilis str. 168 fadA]: palmitoyl-CoA + H2O = CoA + palmitate
   note: natural substrates
   ids: KEGG R01274,R08174; MetaCyc PALMITOYL-COA-HYDROLASE-RXN,RXN-16395,RXN-9624; SABIO-RK 1490,6573; BRENDA BR48147,BS115468
- carboxylesterase (EC 3.1.1.1) [Homo sapiens CES1, CES2, CES3, CES5A, OVCA2; Mus musculus Ces1c, Ces1d, Ces1e, Ces1f, Ces1, Ces3a, Ces3b, Ces5a, Ovca2; Escherichia coli K-12 frsA; Arabidopsis thaliana CXE11, CXE12, CXE13, CXE16, CXE17, CXE18, CXE1, CXE20, CXE2, CXE3, CXE4, CXE5; Bacillus subtilis subsp. subtilis str. 168 est, nap, ybfK]; acetyl-CoA hydrolase (EC 3.1.2.1) [Homo sapiens ACOT12, ACOT8, ACAA2; Mus musculus Acot12, Acot8, Acaa2; Saccharomyces cerevisiae S288C ACH1, EAT1]; palmitoyl-CoA hydrolase (EC 3.1.2.2) [Homo sapiens ACOT11, ACOT13, ACOT1, ACOT2, ACOT4, ACOT8, ACOT9, BAAT, ACOT7, MBLAC2, PLA2G6, PPT1; Mus musculus Acot11, Acot13, Acot1, Acot2, Acot3, Acot5, Acot8, Acot9, Baat, Acot7, Mblac2, Pla2g6; Saccharomyces cerevisiae S288C TES1; Escherichia coli K-12 tesA; Arabidopsis thaliana ACH2]; acyl-CoA hydrolase (EC 3.1.2.20) [Saccharomyces cerevisiae S288C ATF1; Escherichia coli K-12 tesB, yigI; Arabidopsis thaliana CNTE1, ACH2]; palmitoyl[protein] hydrolase (EC 3.1.2.22) [Homo sapiens ABHD17A, ABHD17B, ABHD17C, ABHD10, CLN5, CPT1C, DESI1, DESI2, LYPLA1, LYPLA2, LYPLAL1, PPT1; Mus musculus Abhd17a, Abhd17b, Abhd17c, Abhd10, Cln5, Cpt1c, Desi1, Desi2, Lypla1, Lypla2, Lyplal1, Ppt1; Saccharomyces cerevisiae S288C YLR118C]; acetyl-CoA C-acetyltransferase (EC 2.3.1.9) [Homo sapiens ACAT2, ACAA1, ACAT1, ACAA2; Mus musculus Acat2, Acaa1a, Acaa1b, Acat1, Acaa2; Saccharomyces cerevisiae S288C ERG10; Escherichia coli K-12 atoB, yqeF; Arabidopsis thaliana ACCT1, ACCT2; Bacillus subtilis subsp. subtilis str. 168 mmgA]: oleoyl-CoA + H2O = oleic acid + CoA
   note: natural substrates
   ids: KEGG R08176; MetaCyc RXN-9666; SABIO-RK 6580; BRENDA BS115467
- acetyl-CoA hydrolase (EC 3.1.2.1) [Homo sapiens ACOT12, ACOT8, ACAA2; Mus musculus Acot12, Acot8, Acaa2; Saccharomyces cerevisiae S288C ACH1, EAT1]; oleoyl-[acyl-carrier-protein] hydrolase (EC 3.1.2.14) [Homo sapiens FASN, OLAH; Mus musculus Fasn, Olah; Saccharomyces cerevisiae S288C FAS1; Escherichia coli K-12 tesA; Arabidopsis thaliana FATA, FATA2]; palmitoyl-CoA hydrolase (EC 3.1.2.2) [Homo sapiens ACOT11, ACOT13, ACOT1, ACOT2, ACOT4, ACOT8, ACOT9, BAAT, ACOT7, MBLAC2, PLA2G6, PPT1; Mus musculus Acot11, Acot13, Acot1, Acot2, Acot3, Acot5, Acot8, Acot9, Baat, Acot7, Mblac2, Pla2g6; Saccharomyces cerevisiae S288C TES1; Escherichia coli K-12 tesA; Arabidopsis thaliana ACH2]; acyl-CoA hydrolase (EC 3.1.2.20) [Saccharomyces cerevisiae S288C ATF1; Escherichia coli K-12 tesB, yigI; Arabidopsis thaliana CNTE1, ACH2]; phenylacetyl-CoA hydrolase (EC 3.1.2.25); acetyl-CoA C-acyltransferase (EC 2.3.1.16) [Homo sapiens HADHB, SCP2, ACAA1, ACAA2; Mus musculus Hadhb, Scp2, Acaa1a, Acaa1b, Acaa2; Saccharomyces cerevisiae S288C POT1; Escherichia coli K-12 fadA, fadI; Arabidopsis thaliana KAT1, PED1, KAT5; Bacillus subtilis subsp. subtilis str. 168 fadA]: dodecanoyl-CoA + H2O = CoA + dodecanoate
   note: natural substrates
   ids: MetaCyc RXN-9627; SABIO-RK 6746; BRENDA BS360733
- long-chain-fatty-acid-CoA ligase (EC 6.2.1.3) [Homo sapiens ACSBG1, ACSBG2, ACSL1, ACSL3, ACSL4, ACSL5, ACSL6, SLC27A1, SLC27A2, SLC27A3, SLC27A4, SLC27A5; Mus musculus Acsbg1, Acsbg2, Acsl1, Acsl3, Acsl4, Acsl5, Acsl6, Slc27a1, Slc27a2, Slc27a3, Slc27a4, Slc27a5; Saccharomyces cerevisiae S288C FAA1, FAA2, FAA3, FAA4; Escherichia coli K-12 fadD; Arabidopsis thaliana LACS1, LACS2, LACS3, LACS4, LACS5, LACS6, LACS7, LACS8, LACS9; Bacillus subtilis subsp. subtilis str. 168 lcfA, lcfB]: ATP + 16-hydroxypalmitic acid + CoA = AMP + diphosphate + 16-hydroxypalmitoyl-CoA
   note: natural substrates
   ids: MetaCyc RXN-16389; SABIO-RK 13099; BRENDA BS379209
- laurate 7-monooxygenase (EC 1.14.14.130) [Homo sapiens CYP4Z1; Arabidopsis thaliana CYP703A2]: laurate + reduced [NADPH-hemoprotein reductase] + dioxygen = 7-hydroxylaurate + oxidized [NADPH-hemoprotein reductase] + H2O
   note: natural substrates, generic, protein
   ids: MetaCyc RXN-12186
- long-chain fatty acid omega-monooxygenase (EC 1.14.14.80) [Homo sapiens CYP2U1, CYP4A11, CYP4A22, CYP4F11, CYP4V2; Mus musculus Cyp2u1, Cyp4a10, Cyp4v2; Arabidopsis thaliana CYP704B1, CYP86A1]: palmitate + dioxygen + reduced [NADPH-hemoprotein reductase] = 16-hydroxypalmitate + oxidized [NADPH-hemoprotein reductase] + H2O
   note: natural substrates, generic, protein
   ids: MetaCyc RXN-16398
- long-chain fatty acid omega-monooxygenase (EC 1.14.14.80) [Homo sapiens CYP2U1, CYP4A11, CYP4A22, CYP4F11, CYP4V2; Mus musculus Cyp2u1, Cyp4a10, Cyp4v2; Arabidopsis thaliana CYP704B1, CYP86A1]: stearate + dioxygen + reduced [NADPH-hemoprotein reductase] = 18-hydroxystearate + oxidized [NADPH-hemoprotein reductase] + H2O
   note: natural substrates, generic, protein
   ids: MetaCyc RXN-16399
- long-chain fatty acid omega-monooxygenase (EC 1.14.14.80) [Homo sapiens CYP2U1, CYP4A11, CYP4A22, CYP4F11, CYP4V2; Mus musculus Cyp2u1, Cyp4a10, Cyp4v2; Arabidopsis thaliana CYP704B1, CYP86A1]: oleate + dioxygen + reduced [NADPH-hemoprotein reductase] = 18-hydroxyoleate + oxidized [NADPH-hemoprotein reductase] + H2O
   note: natural substrates, generic, protein
   ids: MetaCyc RXN-16400
-  (EC 1.1.1): 2-(2,8-dihydroxytridecyl)-6-oxopyran-4-olate + NADP+ = 2-(8-hydroxy-2-oxotridecyl)-6-oxopyran-4-olate + NADPH + H+
   note: natural substrates
   ids: MetaCyc RXN-16406
- no enzyme assigned: 7-hydroxylauroyl-CoA + malonyl-CoA + H+ = 2-(8-hydroxy-2-oxotridecyl)-6-oxopyran-4-olate + CO2 + coenzyme A
   note: natural substrates
   ids: MetaCyc RXN-16407
- alcohol-forming fatty acyl-CoA reductase (EC 1.2.1.84) [Homo sapiens FAR1, FAR2; Mus musculus Far1, Far2; Arabidopsis thaliana FAR1, FAR2, FAR3, FAR4, FAR5, FAR6, FAR8]: 16-hydroxypalmitoyl-CoA + NADPH + H+ = 1,16-hexadecane-diol + coenzyme A + NADP+
   note: natural substrates
   ids: MetaCyc RXN-16403
- medium-chain acyl-CoA ligase (EC 6.2.1.2) [Homo sapiens ACSM2A, ACSM2B, ACSF2, ACSL3, ACSL6, ACSM1, ACSM3, ACSM4, ACSM5, ACSM6; Mus musculus Acsf2, Acsl3, Acsl6, Acsm1, Acsm2, Acsm3, Acsm4, Acsm5; Arabidopsis thaliana AAE11, AAE7]; long-chain-fatty-acid-CoA ligase (EC 6.2.1.3) [Homo sapiens ACSBG1, ACSBG2, ACSL1, ACSL3, ACSL4, ACSL5, ACSL6, SLC27A1, SLC27A2, SLC27A3, SLC27A4, SLC27A5; Mus musculus Acsbg1, Acsbg2, Acsl1, Acsl3, Acsl4, Acsl5, Acsl6, Slc27a1, Slc27a2, Slc27a3, Slc27a4, Slc27a5; Saccharomyces cerevisiae S288C FAA1, FAA2, FAA3, FAA4; Escherichia coli K-12 fadD; Arabidopsis thaliana LACS1, LACS2, LACS3, LACS4, LACS5, LACS6, LACS7, LACS8, LACS9; Bacillus subtilis subsp. subtilis str. 168 lcfA, lcfB]: coenzyme A + 7-hydroxylaurate + ATP = 7-hydroxylauroyl-CoA + diphosphate + AMP
   note: natural substrates
   ids: MetaCyc RXN-12184
- long-chain-fatty-acid-CoA ligase (EC 6.2.1.3) [Homo sapiens ACSBG1, ACSBG2, ACSL1, ACSL3, ACSL4, ACSL5, ACSL6, SLC27A1, SLC27A2, SLC27A3, SLC27A4, SLC27A5; Mus musculus Acsbg1, Acsbg2, Acsl1, Acsl3, Acsl4, Acsl5, Acsl6, Slc27a1, Slc27a2, Slc27a3, Slc27a4, Slc27a5; Saccharomyces cerevisiae S288C FAA1, FAA2, FAA3, FAA4; Escherichia coli K-12 fadD; Arabidopsis thaliana LACS1, LACS2, LACS3, LACS4, LACS5, LACS6, LACS7, LACS8, LACS9; Bacillus subtilis subsp. subtilis str. 168 lcfA, lcfB]: 18-hydroxystearate + coenzyme A + ATP = 18-hydroxystearoyl-CoA + diphosphate + AMP
   note: natural substrates
   ids: MetaCyc RXN-16401
- long-chain-fatty-acid-CoA ligase (EC 6.2.1.3) [Homo sapiens ACSBG1, ACSBG2, ACSL1, ACSL3, ACSL4, ACSL5, ACSL6, SLC27A1, SLC27A2, SLC27A3, SLC27A4, SLC27A5; Mus musculus Acsbg1, Acsbg2, Acsl1, Acsl3, Acsl4, Acsl5, Acsl6, Slc27a1, Slc27a2, Slc27a3, Slc27a4, Slc27a5; Saccharomyces cerevisiae S288C FAA1, FAA2, FAA3, FAA4; Escherichia coli K-12 fadD; Arabidopsis thaliana LACS1, LACS2, LACS3, LACS4, LACS5, LACS6, LACS7, LACS8, LACS9; Bacillus subtilis subsp. subtilis str. 168 lcfA, lcfB]: 18-hydroxyoleate + coenzyme A + ATP = 18-hydroxyoleoyl-CoA + diphosphate + AMP
   note: natural substrates
   ids: MetaCyc RXN-16402
- alcohol-forming fatty acyl-CoA reductase (EC 1.2.1.84) [Homo sapiens FAR1, FAR2; Mus musculus Far1, Far2; Arabidopsis thaliana FAR1, FAR2, FAR3, FAR4, FAR5, FAR6, FAR8]: 7-hydroxylauroyl-CoA + NADPH + H+ = dodecane-1,7-diol + coenzyme A + NADP+
   note: natural substrates
   ids: MetaCyc RXN-16408
- alcohol-forming fatty acyl-CoA reductase (EC 1.2.1.84) [Homo sapiens FAR1, FAR2; Mus musculus Far1, Far2; Arabidopsis thaliana FAR1, FAR2, FAR3, FAR4, FAR5, FAR6, FAR8]: 18-hydroxystearoyl-CoA + NADPH + H+ = 1,18-octadecane-diol + coenzyme A + NADP+
   note: natural substrates
   ids: MetaCyc RXN-16405
- alcohol-forming fatty acyl-CoA reductase (EC 1.2.1.84) [Homo sapiens FAR1, FAR2; Mus musculus Far1, Far2; Arabidopsis thaliana FAR1, FAR2, FAR3, FAR4, FAR5, FAR6, FAR8]: 18-hydroxyoleoyl-CoA + NADPH + H+ = (9Z)-octadec-9-ene-1,18-diol + coenzyme A + NADP+
   note: natural substrates
   ids: MetaCyc RXN-16404
Gene names in square brackets are Swiss-Prot proteins with that EC number.

Pathway: sporopollenin precursors biosynthesis (MetaCyc pathway; reactions matched in BKMS-react)